# 1-(3-sn-phosphatidyl)-sn-glycerol 3-phosphate(3-)
Type: small molecule
Organism: Homo sapiens
Identifier: CHEBI:60110

Curated causal relations that act on it:
- PGS1 (CDP-diacylglycerol--glycerol-3-phosphate 3-phosphatidyltransferase, mitochondrial) up-regulates 1-(3-sn-phosphatidyl)-sn-glycerol 3-phosphate(3-) (small molecule) by chemical modification.
  Evidence (PMID 29034233; Homo sapiens): After activation of PA by the CDP-DAG synthase TAMM41 (Kutik et al., 2008), the phosphatidylglycerol phosphate synthase (PGS1) catalyzes the committed step by converting CDP-DAG to phosphatidylglycerol phosphate (PGP)
- PTPMT1 (Phosphatidylglycerophosphatase and protein-tyrosine phosphatase 1) down-regulates the quantity of 1-(3-sn-phosphatidyl)-sn-glycerol 3-phosphate(3-) (small molecule) by chemical modification.
  Evidence (PMID 21641550; Mus musculus): PGP is an essential intermediate in the biosynthetic pathway of cardiolipin, a mitochondrial-specific phospholipid regulating the membrane integrity and activities of the organelle. We further demonstrate that PTPMT1 specifically dephosphorylates PGP in vitro. Loss of PTPMT1 leads to dramatic diminution of cardiolipin, which can be partially reversed by the expression of catalytic active PTPMT1. Our study identifies PTPMT1 as the mammalian PGP phosphatase and points to its role as a regulator of cardiolipin biosynthesis.